Reaction: 6-Phospho-D-gluconate <-> H2O + 6-Phospho-2-dehydro-3-deoxy-D-gluconate (SABIO-RK)